MTOR signalling (SBML model, repository PriceLab/kg-reactome) (part 1 of 2)

Target of rapamycin (mTOR) is a highly-conserved serine/threonine kinase that regulates cell growth and division in response to energy levels, growth signals, and nutrients (Zoncu et al. 2011). Control of mTOR activity is critical for the cell since its dysregulation leads to cancer, metabolic disease, and diabetes (Laplante and Sabatini 2012). In cells, mTOR exists as two structurally distinct complexes termed mTOR complex 1 (mTORC1) and mTOR complex 2 (mTORC2), each one with specificity for different sets of effectors. mTORC1 couples energy and nutrient abundance to cell growth and proliferation by balancing anabolic (protein synthesis and nutrient storage) and catabolic (autophagy and utilization of energy stores) processes.

Compartments: lysosomal membrane ; cytosol ; plasma membrane ; lysosomal lumen 

Species
- Ragulator [lysosomal membrane]: symbol species_5653921. Derived from a Reactome Complex. Here is Reactomes nested structure for this complex: (O43504, Q6IAA8, Q9Y2Q5, Q9UHA4, Q0VGL1). Reactome uses a nested structure for complexes, which cannot be fully represented in SBML Level 3 Version 1 core
- RagA,B:GTP:RagC,D:GDP [cytosol]: symbol species_5653945. Derived from a Reactome Complex. Here is Reactomes nested structure for this complex: (Q9HB90, 17552, Q9NQL2, 15996, Q7L523, Q5VZM2). Reactome uses a nested structure for complexes, which cannot be fully represented in SBML Level 3 Version 1 core
- Ragulator:RagA,B:GTP:RagC,D:GDP [lysosomal membrane]: symbol species_5653979. Derived from a Reactome Complex. Here is Reactomes nested structure for this complex: (O43504, Q6IAA8, Q9Y2Q5, Q9UHA4, Q0VGL1, Q9HB90, 17552, Q9NQL2, 15996, Q7L523, Q5VZM2). Reactome uses a nested structure for complexes, which cannot be fully represented in SBML Level 3 Version 1 core
- p-S371,T389-RPS6KB1 [cytosol]: symbol species_165714. Derived from a Reactome EntityWithAccessionedSequence. This is a protein
- ATP [cytosol]: symbol species_113592. Derived from a Reactome SimpleEntity. This is a small compound
- EIF4B [cytosol]: symbol species_72589. Derived from a Reactome EntityWithAccessionedSequence. This is a protein
- ADP [cytosol]: symbol species_29370. Derived from a Reactome SimpleEntity. This is a small compound
- p-S422-EIF4B [cytosol]: symbol species_165773. Derived from a Reactome EntityWithAccessionedSequence. This is a protein
- Active mTORC1 complex [lysosomal membrane]: symbol species_165678. Derived from a Reactome Complex. Here is Reactomes nested structure for this complex: (Q8N122, P42345, Q9BVC4, Q8NBW4, O43504, Q6IAA8, Q9Y2Q5, Q9UHA4, Q0VGL1, Q9HB90, 17552, Q9NQL2, 15996, Q7L523, Q5VZM2, Q15382). Reactome uses a nested structure for complexes, which cannot be fully represented in SBML Level 3 Version 1 core
- RPS6KB1 [cytosol]: symbol species_165716. Derived from a Reactome EntityWithAccessionedSequence. This is a protein
- FKBP1A:sirolimus [cytosol]: symbol species_9679098. Derived from a Reactome Complex. Here is Reactomes nested structure for this complex: (P62942, 6031). Reactome uses a nested structure for complexes, which cannot be fully represented in SBML Level 3 Version 1 core
- mTORC1 with p-S722,S792-RPTOR:Ragulator:Rag:GNP:RHEB:GTP [lysosomal membrane]: symbol species_5693284. Derived from a Reactome Complex. Here is Reactomes nested structure for this complex: (Q8N122, P42345, Q9BVC4, Q8NBW4, O43504, Q6IAA8, Q9Y2Q5, Q9UHA4, Q0VGL1, Q9HB90, 17552, Q9NQL2, 15996, Q7L523, Q5VZM2, Q15382). Reactome uses a nested structure for complexes, which cannot be fully represented in SBML Level 3 Version 1 core
- mTORC1:p-T246-AKT1S1:YWHAB [lysosomal membrane]: symbol species_5672861. Derived from a Reactome Complex. Here is Reactomes nested structure for this complex: (P31946, Q96B36, Q8N122, P42345, Q9BVC4, Q8NBW4, O43504, Q6IAA8, Q9Y2Q5, Q9UHA4, Q0VGL1, Q9HB90, 17552, Q9NQL2, 15996, Q7L523, Q5VZM2, Q15382). Reactome uses a nested structure for complexes, which cannot be fully represented in SBML Level 3 Version 1 core
- EIF4G1 [cytosol]: symbol species_72584. Derived from a Reactome EntityWithAccessionedSequence. This is a protein
- p-S1108,S1148,S1192-EIF4G1 [cytosol]: symbol species_165762. Derived from a Reactome EntityWithAccessionedSequence. This is a protein
- FKBP1A [cytosol]: symbol species_2026007. Derived from a Reactome EntityWithAccessionedSequence. This is a protein
- sirolimus [cytosol]: symbol species_9678687. Derived from a Reactome ChemicalDrug. A drug
- RPS6 [cytosol]: symbol species_72381. Derived from a Reactome EntityWithAccessionedSequence. This is a protein
- p-5S-RPS6 [cytosol]: symbol species_165727. Derived from a Reactome EntityWithAccessionedSequence. This is a protein
- EEF2K [cytosol]: symbol species_165745. Derived from a Reactome EntityWithAccessionedSequence. This is a protein
- p-S366-EEF2K [cytosol]: symbol species_165755. Derived from a Reactome EntityWithAccessionedSequence. This is a protein
- eIF4E:4E-BP [cytosol]: symbol species_72581. Derived from a Reactome Complex. Here is Reactomes nested structure for this complex: (P06730, Q13541). Reactome uses a nested structure for complexes, which cannot be fully represented in SBML Level 3 Version 1 core
- eIF4E:4E-BP1-P [cytosol]: symbol species_165697. Derived from a Reactome Complex. Here is Reactomes nested structure for this complex: (P06730, Q13541). Reactome uses a nested structure for complexes, which cannot be fully represented in SBML Level 3 Version 1 core
- mTORC1:RHEB:GTP:AKT1S1 [lysosomal membrane]: symbol species_5672831. Derived from a Reactome Complex. Here is Reactomes nested structure for this complex: (Q96B36, Q8N122, P42345, Q9BVC4, Q8NBW4, O43504, Q6IAA8, Q9Y2Q5, Q9UHA4, Q0VGL1, Q9HB90, 17552, Q9NQL2, 15996, Q7L523, Q5VZM2, Q15382). Reactome uses a nested structure for complexes, which cannot be fully represented in SBML Level 3 Version 1 core
- EIF4E [cytosol]: symbol species_72578. Derived from a Reactome EntityWithAccessionedSequence. This is a protein
- p-T37,T46-EIF4EBP1 [cytosol]: symbol species_165685. Derived from a Reactome EntityWithAccessionedSequence. This is a protein
- SLC38A9 [lysosomal membrane]: symbol species_5215938. Derived from a Reactome EntityWithAccessionedSequence. This is a protein
- Ragulator:RagA,B:GTP:RagC,D:GDP:SLC38A9 [lysosomal membrane]: symbol species_8952725. Derived from a Reactome Complex. Here is Reactomes nested structure for this complex: (Q8NBW4, O43504, Q6IAA8, Q9Y2Q5, Q9UHA4, Q0VGL1, Q9HB90, 17552, Q9NQL2, 15996, Q7L523, Q5VZM2). Reactome uses a nested structure for complexes, which cannot be fully represented in SBML Level 3 Version 1 core
- LAMTOR5 [lysosomal membrane]: symbol species_5655441. Derived from a Reactome EntityWithAccessionedSequence. This is a protein
- LAMTOR1 [lysosomal membrane]: symbol species_5653582. Derived from a Reactome EntityWithAccessionedSequence. This is a protein
- LAMTOR2 [lysosomal membrane]: symbol species_5653583. Derived from a Reactome EntityWithAccessionedSequence. This is a protein
- LAMTOR3 [lysosomal membrane]: symbol species_5653581. Derived from a Reactome EntityWithAccessionedSequence. This is a protein
- LAMTOR4 [lysosomal membrane]: symbol species_5655432. Derived from a Reactome EntityWithAccessionedSequence. This is a protein
- mTORC1 [cytosol]: symbol species_377400. Derived from a Reactome Complex. Here is Reactomes nested structure for this complex: (Q8N122, P42345, Q9BVC4). Reactome uses a nested structure for complexes, which cannot be fully represented in SBML Level 3 Version 1 core
- mTORC1:Ragulator:RagA,B:GTP:RagC,D:GDP:SLC38A9 [lysosomal membrane]: symbol species_5653972. Derived from a Reactome Complex. Here is Reactomes nested structure for this complex: (Q8N122, P42345, Q9BVC4, Q8NBW4, O43504, Q6IAA8, Q9Y2Q5, Q9UHA4, Q0VGL1, Q9HB90, 17552, Q9NQL2, 15996, Q7L523, Q5VZM2). Reactome uses a nested structure for complexes, which cannot be fully represented in SBML Level 3 Version 1 core
- p-T308,S473-AKT1 [plasma membrane]: symbol species_199430. Derived from a Reactome EntityWithAccessionedSequence. This is a protein
- mTORC1:RHEB:GTP:p-T246-AKT1S1 [lysosomal membrane]: symbol species_377420. Derived from a Reactome Complex. Here is Reactomes nested structure for this complex: (Q96B36, Q8N122, P42345, Q9BVC4, Q8NBW4, O43504, Q6IAA8, Q9Y2Q5, Q9UHA4, Q0VGL1, Q9HB90, 17552, Q9NQL2, 15996, Q7L523, Q5VZM2, Q15382). Reactome uses a nested structure for complexes, which cannot be fully represented in SBML Level 3 Version 1 core
- RHEB:GDP [lysosomal membrane]: symbol species_165191. Derived from a Reactome Complex. Here is Reactomes nested structure for this complex: (Q15382, 17552). Reactome uses a nested structure for complexes, which cannot be fully represented in SBML Level 3 Version 1 core
- GTP [cytosol]: symbol species_29438. Derived from a Reactome SimpleEntity. This is a small compound
- RHEB:GTP [lysosomal membrane]: symbol species_165189. Derived from a Reactome Complex. Here is Reactomes nested structure for this complex: (Q15382, 15996). Reactome uses a nested structure for complexes, which cannot be fully represented in SBML Level 3 Version 1 core
- GDP [cytosol]: symbol species_29420. Derived from a Reactome SimpleEntity. This is a small compound
- PPM1A [cytosol]: symbol species_380928. Derived from a Reactome EntityWithAccessionedSequence. This is a protein
- p-AMPK heterotrimer [cytosol]: symbol species_380934. Derived from a Reactome Complex. Here is Reactomes nested structure for this complex: (Q13131, P54646, Q9Y478, O43741, Q9UGJ0, P54619, Q9UGI9). Reactome uses a nested structure for complexes, which cannot be fully represented in SBML Level 3 Version 1 core
- H2O [cytosol]: symbol species_29356. Derived from a Reactome SimpleEntity. This is a small compound
- AMPK heterotrimer [cytosol]: symbol species_380961. Derived from a Reactome Complex. Here is Reactomes nested structure for this complex: (Q13131, P54646, Q9Y478, O43741, Q9UGJ0, P54619, Q9UGI9). Reactome uses a nested structure for complexes, which cannot be fully represented in SBML Level 3 Version 1 core
- Pi [cytosol]: symbol species_29372. Derived from a Reactome SimpleEntity. This is a small compound
- p-AMPK heterotrimer:AMP [cytosol]: symbol species_380931. Derived from a Reactome Complex. Here is Reactomes nested structure for this complex: (16027, Q13131, P54646, Q9Y478, O43741, Q9UGJ0, P54619, Q9UGI9). Reactome uses a nested structure for complexes, which cannot be fully represented in SBML Level 3 Version 1 core
- LKB1:STRAD:MO25 [cytosol]: symbol species_380967. Derived from a Reactome Complex. Here is Reactomes nested structure for this complex: (Q7RTN6, Q9C0K7, Q9H9S4, Q9Y376, Q15831). Reactome uses a nested structure for complexes, which cannot be fully represented in SBML Level 3 Version 1 core
- AMP [cytosol]: symbol species_76577. Derived from a Reactome SimpleEntity. This is a small compound
- mTORC1:Ragulator:Rag:GNP:RHEB:GDP [lysosomal membrane]: symbol species_5693447. Derived from a Reactome Complex. Here is Reactomes nested structure for this complex: (Q8N122, P42345, Q9BVC4, Q8NBW4, O43504, Q6IAA8, Q9Y2Q5, Q9UHA4, Q0VGL1, Q9HB90, 17552, Q9NQL2, 15996, Q7L523, Q5VZM2, Q15382). Reactome uses a nested structure for complexes, which cannot be fully represented in SBML Level 3 Version 1 core
- TSC1:p-S1387-TSC2 [plasma membrane]: symbol species_381855. Derived from a Reactome Complex. Here is Reactomes nested structure for this complex: (Q92574, P49815). Reactome uses a nested structure for complexes, which cannot be fully represented in SBML Level 3 Version 1 core
- TSC1:TSC2 [cytosol]: symbol species_165175. Derived from a Reactome Complex. Here is Reactomes nested structure for this complex: (Q92574, P49815). Reactome uses a nested structure for complexes, which cannot be fully represented in SBML Level 3 Version 1 core
- STRAD [cytosol]: symbol species_380963. Derived from a Reactome DefinedSet. This is a list of alternative entities, any of which can perform the given function
- MO25 [cytosol]: symbol species_380975. Derived from a Reactome DefinedSet. This is a list of alternative entities, any of which can perform the given function
- STK11 [cytosol]: symbol species_380954. Derived from a Reactome EntityWithAccessionedSequence. This is a protein
- mTORC1:RHEB:GTP:p-S183,T246-AKT1S1:YWHAB [lysosomal membrane]: symbol species_5672866. Derived from a Reactome Complex. Here is Reactomes nested structure for this complex: (P31946, Q96B36, Q8N122, P42345, Q9BVC4, Q8NBW4, O43504, Q6IAA8, Q9Y2Q5, Q9UHA4, Q0VGL1, Q9HB90, 17552, Q9NQL2, 15996, Q7L523, Q5VZM2, Q15382). Reactome uses a nested structure for complexes, which cannot be fully represented in SBML Level 3 Version 1 core
- YWHAB [cytosol]: symbol species_48888. Derived from a Reactome EntityWithAccessionedSequence. This is a protein
- RRAGC,RRAGD:GDP [cytosol]: symbol species_5653964. Derived from a Reactome DefinedSet. This is a list of alternative entities, any of which can perform the given function
- RRAGA, RRAGB:GTP [cytosol]: symbol species_5653946. Derived from a Reactome DefinedSet. This is a list of alternative entities, any of which can perform the given function
- AKT1S1 [cytosol]: symbol species_200155. Derived from a Reactome EntityWithAccessionedSequence. This is a protein
- L-Arg [lysosomal lumen]: symbol species_428011. Derived from a Reactome SimpleEntity. This is a small compound
- L-Arg [cytosol]: symbol species_29468. Derived from a Reactome SimpleEntity. This is a small compound
- p-T309,S474-AKT2:PIP3 [plasma membrane]: symbol species_162387. Derived from a Reactome Complex. Here is Reactomes nested structure for this complex: (P31751, 16618). Reactome uses a nested structure for complexes, which cannot be fully represented in SBML Level 3 Version 1 core
- TSC2 [cytosol]: symbol species_2980548. Derived from a Reactome EntityWithAccessionedSequence. This is a protein
- p-S939,S1130,T1462-TSC2 [cytosol]: symbol species_165164. Derived from a Reactome EntityWithAccessionedSequence. This is a protein
- TSC1:Inhibited TSC2-1-P [cytosol]: symbol species_165180. Derived from a Reactome Complex. Here is Reactomes nested structure for this complex: (Q92574, P49815). Reactome uses a nested structure for complexes, which cannot be fully represented in SBML Level 3 Version 1 core

Reactions
1. Ragulator binds Rag dimers: RagA,B:GTP:RagC,D:GDP [cytosol] + Ragulator [lysosomal membrane] => Ragulator:RagA,B:GTP:RagC,D:GDP [lysosomal membrane]
   A complex of LAMTOR1-5, known as Ragulator, interacts with Rag GTPases, recruiting them to lysosomes, an essential step in mTORC1 activation by amino acids (Sancak et al. 2010).
2. Phosphorylation and activation of eIF4B by activated S6K1: EIF4B [cytosol] + ATP [cytosol] => p-S422-EIF4B [cytosol] + ADP [cytosol]
   catalyst: p-S371,T389-RPS6KB1 [cytosol]
   EC 2.7.11
   eIF4B is a physiologically relevant target of S6K1. Once phosphorylated and activated by S6K1, eIF4B specifically stimulates the ATPase and RNA helicase activities of eIF4A.
3. mTORC1 phosphorylation of RPS6KB1 (S6K): 2 ATP [cytosol] + RPS6KB1 [cytosol] => 2 ADP [cytosol] + p-S371,T389-RPS6KB1 [cytosol]
   catalyst: Active mTORC1 complex [lysosomal membrane]
   stimulator: mTORC1:p-T246-AKT1S1:YWHAB [lysosomal membrane]
   inhibitors: mTORC1 with p-S722,S792-RPTOR:Ragulator:Rag:GNP:RHEB:GTP [lysosomal membrane], FKBP1A:sirolimus [cytosol]
   EC 2.7.11
   RPS6KB1 (S6K1) contains a TOS motif. mTORC1 requires an intact TOS motif to bind and phosphorylate S6K1 (Ali and Sabatini 2005).
4. Phosphorylation and activation of eIF4G by activated S6K1: EIF4G1 [cytosol] + 3 ATP [cytosol] => 3 ADP [cytosol] + p-S1108,S1148,S1192-EIF4G1 [cytosol]
   catalyst: p-S371,T389-RPS6KB1 [cytosol]
   EC 2.7.11
   Phosphorylated S6K1 in turn phosphorylates eIF4G, a component of the protein complex eIF4F, which is involved in the recognition of the mRNA cap, ATP-dependent unwinding of 5'-terminal secondary structure and recruitment of mRNA to the ribosome.
5. FKBP1A binds sirolimus: sirolimus [cytosol] + FKBP1A [cytosol] => FKBP1A:sirolimus [cytosol]
   Sirolimus is a macrolide compound obtained from Streptomyces hygroscopicus that acts by selectively blocking the transcriptional activation of cytokines thereby inhibiting cytokine production. It is bioactive only when bound to immunophilins. Sirolimus is a potent immunosuppressant and possesses both antifungal and antineoplastic properties. Sirolimus inhibits T lymphocyte activation and proliferation that occurs in response to antigenic and cytokine (Interleukin IL-2, IL-4, and IL-15) stimulation by a mechanism that is distinct from that of other immunosuppressants. Sirolimus also inhibits antibody production. In cells, sirolimus binds to the immunophilin, peptidyl-prolyl cis-trans isomerase (FKBP1A, FKBP-12), to generate an immunosuppressive complex. The sirolimus:FKBP1A complex has no e